Kluyveromyces_marxianus-GEM: Amino sugar and nucleotide sugar metabolism
Organism: Kluyveromyces marxianus
9 reactions and 13 genes.

1. NADH:ferricytochrome-b5 oxidoreductase, EC 1.6.2.2
   2 ferricytochrome b5 [mitochondrion] + NADH [cytoplasm] ⇌ 2 ferrocytochrome b5 [mitochondrion] + H+ [mitochondrion] + NAD [mitochondrion]
   Genes: CBR1 [KLMA_40343] or MCR1 [KLMA_20468] or PGA3 [KLMA_70262]
   KEGG R00100

2. ATP:D-glucosamine 6-phosphotransferase, EC 2.7.1.1, 2.7.1.8
   ATP + D-glucosamine + H+ → ADP + alpha-D-glucosamine 6-phosphate  (cytoplasm)
   Genes: HXK1 [KLMA_60412]
   KEGG R01961

3. D-glucosamine-6-phosphate aminohydrolase (ketol isomerizing);, EC 3.5.99.6
   alpha-D-glucosamine 6-phosphate + H2O ⇌ ammonium + D-fructose 6-phosphate + H+  (cytoplasm)
   KEGG R00765

4. acetyl-CoA:D-glucosamine-6-phosphate N-acetyltransferase, EC 2.3.1.4
   acetyl-CoA + alpha-D-glucosamine 6-phosphate → coenzyme A + 2 H+ + N-acetyl-D-glucosamine 6-phosphate  (cytoplasm)
   Genes: GNA1 [KLMA_20768]
   KEGG R02058

5. N-Acetyl-D-glucosamine 1-phosphate 1,6-phosphomutase, EC 5.4.2.3
   2 H+ + N-acetyl-D-glucosamine 6-phosphate ⇌ N-acetyl-alpha-D-glucosamine 1-phosphate  (cytoplasm)
   Genes: PCM1 [KLMA_80026]
   KEGG R08193

6. UTP:N-acetyl-alpha-D-glucosamine-1-phosphate uridylyltransferase, EC 2.7.7.23
   N-acetyl-alpha-D-glucosamine 1-phosphate + UTP → diphosphate + H+ + UDP-N-acetyl-alpha-D-glucosamine  (cytoplasm)
   Genes: QRI1 [KLMA_20643]
   KEGG R00416

7. UDP-N-acetyl-D-glucosamine 4-epimerase, EC 5.1.3.2, 5.1.3.7
   UDP-N-acetyl-alpha-D-glucosamine ⇌ UDP-N-acetyl-D-galactosamine  (cytoplasm)
   Genes: GAL10 [KLMA_20332]
   KEGG R00418

8. UDP-N-acetyl-alpha-D-glucosamine[c] => chitin[c]+UDP[c]
   UDP-N-acetyl-alpha-D-glucosamine → chitin + H+ + UDP  (cytoplasm)
   Genes: CHS1 [KLMA_40217] or CHS2 [KLMA_10658] or CHS3 [KLMA_10656]
   KEGG R02335

9. chitin[c]+H2O[c]<=>N-acetyl-D-glucosamine[c]
   chitin + H2O ⇌ N-acetyl-D-glucosamine  (cytoplasm)
   Genes: CTS1 [KLMA_10216] or CTS2 [KLMA_20612]
   KEGG R01206

Genes: CBR1, MCR1, PGA3, QRI1, GAL10, HXK1, GNA1, PCM1, CTS1, CTS2, CHS1, CHS2, CHS3